Pathway figure: MF@SOR Nanovaccine Triggers Liver Cancer Immunotherapy via Pyroptosis and Pyroptosis-Boosted cGAS-STING Activation
Paper: Leveraging the crosstalk between cGAS-STING and pyroptosis by nanomedicine to enhance antitumor immunity. Yumin Wang, et al. J Nanobiotechnology. 2026;24(NA). PMC13227771, F12
Text mining of the figure suggests these Homo sapiens genes: MSN, HMGB1, CGAS, IRF3, GSDME, GSDMD

Caption: MF@SOR Nanovaccine Triggers Liver Cancer Immunotherapy via Pyroptosis and Pyroptosis-Boosted cGAS-STING Activation.The bimetallic nanovaccine induces pyroptosis through both classical (caspase-1/GSDMD) and nonclassical (caspase-3/GSDME) pathways, releasing immunogenic factors (HMGB1, CRT) and exposing cytosolic dsDNA. The dsDNA, together with Mn²⁺ released from the nanovaccine, activates the cGAS-STING pathway, enhancing type I interferon production. This positive feedback loop amplifies DC maturation, CTL priming, and antitumor immunity
